Pathway figure: Model of lncRNA regulation in sea buckthorn fruit
Paper: Transcriptomic and functional analyses unveil the role of long non-coding RNAs in anthocyanin biosynthesis during sea buckthorn fruit ripening. Guoyun Zhang, et al. DNA Res. 2018 Oct;25(5):465-476. PMC6191307, F6
Automatic matches of the figure's words to Homo sapiens gene names (unchecked): LYST

Caption: Model of lncRNA regulation in sea buckthorn fruit. This pathway begins with the general phenylpropanoid metabolism, and subsequent steps are catalyzed by a series of structural enzymes, leading to the biosynthesis of flavonols and anthocyanins. The expression of the late biosynthetic genes (LBGs) requires the transcriptional activation activity of the R2R3-MYB/bHLH/WDR (MBW) complex. LncRNAs target FLS and CHS: functions in trans regulation. LncRNAs target F3H and F3′H: functions in cis regulation. CHS, chalcone synthase; CHI, chalcone isomerase; F3H, flavanone 3-hydroxylase; F3′H, flavanone 3′-hydroxylase; DFR, dihydroflavonol 4-reductase; LDOX, leucoanthocyanidin dioxygenase.
